ZBTB14 (zinc finger and BTB domain containing 14)
Homo sapiens, OmniPath curated transcription factor targets

Targets, with the resources that list them (2):
- FHL2 (four and a half LIM domains 2): CollecTRI, DoRothEA, ExTRI, TRRUST; PMID 21540083
- SLC6A3 (solute carrier family 6 member 3): CollecTRI, ExTRI, GEREDB, PAZAR, TFactS; PMID 14706637
